Cytokine Signaling in Immune system

Organism: Homo sapiens
Source: Reactome R-HSA-1280215

Part of: Immune System
Contains the pathways:
- Signaling by Interleukins
- Prolactin receptor signaling
- Interferon Signaling
- Signaling by CSF3 (G-CSF)
- TNFR2 non-canonical NF-kB pathway
- FLT3 Signaling
- Signaling by CSF1 (M-CSF) in myeloid cells
- Growth hormone receptor signaling

Cytokines are small proteins that regulate and mediate immunity, inflammation, and hematopoiesis. They are secreted in response to immune stimuli, and usually act briefly, locally, at very low concentrations. Cytokines bind to specific membrane receptors, which then signal the cell via second messengers, to regulate cellular activity.
Evidence (PubMed): 12613569

Participating genes (sub-pathways included) (783): 47205819, 4860, 4960, 5004, 6774, 6776, 6789, 6881, 6972, 7462, 7637, 7999, 8338, 8339, 8340, 9093, 9295, 9704, 9847, AAAS, ABCE1, ABL2, ACTB, ACTG1, ADAM17, ADAMTSL4-AS1, ADAR, ADRM1, AGER, AIP, AKT1, AKT2, AKT3, ALOX15, ALOX5, ALPK1, ANXA1, ANXA2, APP, ARF1, ARIH1, ATF1, ATF2, ATF6, B2M, BATF, BCL2, BCL2L1, BCL2L11, BCL6, BECN1, BIRC2, BIRC3, BIRC5, BLNK, BOLA2, BRWD1, BST2, BTRC, CA1, CAMK2A, CAMK2B, CAMK2D, CAMK2G, CANX, CAPZA1, CASP1, CASP3, CASP8, CBL, CCL11, CCL19, CCL2, CCL20, CCL22, CCL3, CCL3L1, CCL3L3, CCL4, CCL5, CCND1, CCR1, CCR2, CCR5, CD27, CD36, CD4, CD40, CD40LG, CD44, CD70, CD80, CD86, CDC42, CDK1, CDKN1A, CDKN1B, CEBPD, CENPS, CENPX, CFL1, CHUK, CIITA, CISH, CLCF1, CNN2, CNTF, CNTFR, COL1A2, CREB1, CRK, CRKL, CRLF1, CRLF2, CSF1, CSF1R, CSF2, CSF2RA, CSF2RB, CSF3, CSF3R, CSH1, CSK, CTF1, CTSG, CUL1, CUL5, CXCL1, CXCL10, CXCL2, CXCL8, DHX9, DNAJC3, DUS2, DUSP3, DUSP4, DUSP6, DUSP7, EBI3, EDA, EDA2R, EDAR, EDARADD, EGR1, EIF2AK2, EIF2AK3, EIF2S1, EIF2S2, EIF2S3, EIF4A1, EIF4A2, EIF4A3, EIF4E, EIF4E2, EIF4E3, EIF4G1, EIF4G2, EIF4G3, ELK1, ELOB, ELOC, F13A1, FAAP100, FAAP20, FAAP24, FANCA, FANCB, FANCC, FANCE, FANCF, FANCG, FANCL, FANCM, FASLG, FBXW11, FCER2, FCGR1A, FCGR1B, FCGR1BP, FGF2, FKBP5, FLNA, FLNB, FLT3, FLT3LG, FN1, FNTA, FNTB, FOS, FOXO1, FOXO3, FPR1, FSCN1, FURIN, FYN, GAB2, GAB3, GATA3, GBP1, GBP2, GBP3, GBP4, GBP5, GBP6, GBP7, GH1, GH2, GHR, GRAP2, GRB10, GRB2, GSDMD, GSTA2, GSTO1, H3C1, H3C15, HAVCR2, HCK, HERC5, HGF, HIF1A, HLA-A, HLA-B, HLA-C, HLA-DPA1, HLA-DPB1, HLA-DQA1, HLA-DQA2, HLA-DQB1, HLA-DQB2, HLA-DRA, HLA-DRB1, HLA-DRB3, HLA-DRB4, HLA-DRB5, HLA-E, HLA-F, HLA-G, HLA-H, HMGB1, HMOX1, HNRNPA2B1, HNRNPDL, HNRNPF, HRAS, HSP90AA1, HSP90B1, HSPA1A, HSPA1B, HSPA1L, HSPA2, HSPA5, HSPA8, HSPA9, ICAM1, IFI27, IFI30, IFI35, IFI44, IFI44L, IFI6, IFIH1, IFIT1, IFIT2, IFIT3, IFIT5, IFITM1, IFITM2, IFITM3, IFNA1, IFNA10, IFNA14, IFNA16, IFNA17, IFNA2, IFNA21, IFNA4, IFNA5, IFNA6, IFNA7, IFNA8, IFNAR1, IFNAR2, IFNB1, IFNG, IFNGR1, IFNGR2, IFNL1, IFNL2, IFNL3, IFNLR1, IGHE, IGHG1, IGHG4, IKBIP, IKBKB, IKBKG, IL10, IL10RA, IL10RB, IL11, IL11RA, IL12A, IL12B, IL12RB1, IL12RB2, IL13, IL13RA1, IL13RA2, IL15, IL15RA, IL16, IL17A, IL17C, IL17F, IL17RA, IL17RB, IL17RC, IL17RE, IL18, IL18BP, IL18R1, IL18RAP, IL19, IL1A, IL1B, IL1R1, IL1R2, IL1RAP, IL1RAPL1, IL1RN, IL2, IL20, IL20RA, IL20RB, IL21, IL21R, IL22, IL22RA1, IL22RA2, IL23A, IL23R, IL24, IL25, IL26, IL27, IL27RA, IL2RA, IL2RB, IL2RG, IL3, IL31, IL31RA, IL32, IL33, IL33R, IL34, IL36A, IL36B, IL36G, IL36R, IL36RN, IL37, IL38, IL3RA, IL4, IL4R, IL5, IL5RA, IL6, IL6R, IL6ST, IL7, IL7R, IL9, IL9R, ILF2, ILF3, INPP5D, INPPL1, IP6K2, IRAK1, IRAK2, IRAK3, IRAK4, IRF1, IRF2, IRF3, IRF4, IRF5, IRF6, IRF7, IRF8, IRF9, IRS1, IRS2, ISG15, ISG20, ITGAM, ITGAX, ITGB1, ITGB2, JAK1, JAK2, JAK3, JUN, JUNB, KPNA1, KPNA2, KPNA3, KPNA4, KPNA5, KPNA7, KPNB1, KRAS, LAMA5, LBP, LCK, LCN2, LCP1, LGALS9, LIF, LIFR, LMNB1, LRRC14, LTA, LTB, LTBR, LYN, MAOA, MAP2K1, MAP2K3, MAP2K4, MAP2K6, MAP2K7, MAP3K14, MAP3K3, MAP3K7, MAP3K8, MAPK1, MAPK10, MAPK11, MAPK14, MAPK3, MAPK7, MAPK8, MAPK9, MAPKAPK2, MAPKAPK3, MAPT, MAVS, MCL1, MEF2A, MEF2C, MID1, MIF, MMP1, MMP2, MMP3, MMP9, MSN, MT2A, MTAP, MUC1, MX1, MX2, MYC, MYD88, N4BP1, NANOG, NCAM1, NCK1, NDC1, NDN, NEDD4, NFKB1, NFKB2, NFKBIA, NFKBIB, NKIRAS1, NKIRAS2, NLRC5, NLRX1, NOD1, NOD2, NOS2, NPM1, NRAS, NUP107, NUP133, NUP153, NUP155, NUP160, NUP188, NUP205, NUP210, NUP214, NUP35, NUP37, NUP42, NUP43, NUP50, NUP54, NUP58, NUP62, NUP85, NUP88, NUP93, NUP98, OAS1, OAS2, OAS3, OASL, OPRD1, OPRM1, OSM, OSMR, P4HB, PAK2, PDCD4, PDE12, PELI1, PELI2, PELI3, PGGT1B, PIAS1, PIK3CA, PIK3CB, PIK3CD, PIK3R1, PIK3R2, PIK3R3, PIM1, PIN1, PITPNA, PLCG1, PLCG2, PML, POM121, POM121C, POMC, POU2F1, PPIA, PPM1B, PPP2CA, PPP2CB, PPP2R1A, PPP2R1B, PPP2R5A, PPP2R5D, PRKACA, PRKCD, PRKRA, PRL, PRLR, PRTN3, PSMA1, PSMA2, PSMA3, PSMA4, PSMA5, PSMA6, PSMA7, PSMB1, PSMB2, PSMB3, PSMB4, PSMB5, PSMB6, PSMB7, PSMB8, PSMC1, PSMC2, PSMC3, PSMC4, PSMC5, PSMC6, PSMD1, PSMD11, PSMD12, PSMD13, PSMD14, PSMD2, PSMD3, PSMD6, PSMD7, PSMD8, PSME2, PTAFR, PTGS2, PTK2B, PTPN1, PTPN11, PTPN12, PTPN13, PTPN14, PTPN18, PTPN2, PTPN20, PTPN23, PTPN4, PTPN5, PTPN6, PTPN7, PTPN9, PTPRJ, PTPRZ1, RAE1, RAF1, RAG1, RAG2, RALA, RANBP2, RAP1B, RAPGEF1, RBX1, RELA, RELB, RHOU, RIGI, RIPK2, RNASEL, RNF7, RORA, RORC, RPLP0, RPS27A, RPS6KA1, RPS6KA2, RPS6KA3, RPS6KA5, RSAD2, S100A12, S100B, S1PR1, SAA1, SAMHD1, SDC1, SEC13, SEH1L, SEM1, SERPINB2, SFN, SH2B1, SH2B3, SHC1, SIGIRR, SKP1, SLA, SLA2, SMAD3, SMAD7, SMARCA4, SNAP25, SNCA, SNRPA1, SOCS1, SOCS2, SOCS3, SOCS5, SOCS6, SOD1, SOD2, SOS1, SOS2, SOX2, SP100, SPHK1, SQSTM1, SRC, STAT1, STAT2, STAT3, STAT4, STAT5A, STAT5B, STAT6, STX1A, STX3, STX4, STXBP2, SUMO1, SYK, TAB1, TAB2, TAB3, TALDO1, TARBP2, TBK1, TCP1, TEC, TGFB1, THOC5, TIFA, TIMP1, TNF, TNFRSF11A, TNFRSF11B, TNFRSF12A, TNFRSF13B, TNFRSF13C, TNFRSF14, TNFRSF17, TNFRSF18, TNFRSF1A, TNFRSF1B, TNFRSF25, TNFRSF4, TNFRSF6B, TNFRSF8, TNFRSF9, TNFSF11, TNFSF12, TNFSF13, TNFSF13B, TNFSF14, TNFSF15, TNFSF18, TNFSF4, TNFSF8, TNFSF9, TNIP2, TOLLIP, TP53, TPR, TRAF2, TRAF3, TRAF6, TRIM10, TRIM14, TRIM17, TRIM2, TRIM21, TRIM22, TRIM25, TRIM26, TRIM29, TRIM3, TRIM31, TRIM34, TRIM35, TRIM38, TRIM45, TRIM46, TRIM48, TRIM5, TRIM6, TRIM62, TRIM68, TRIM8, TSLP, TWIST1, TXLNA, TYK2, UBA3, UBA52, UBA7, UBB, UBC, UBE2D1, UBE2D2, UBE2D3, UBE2E1, UBE2I, UBE2L6, UBE2M, UBE2N, UBE2V1, USP14, USP18, VAMP2, VAMP7, VAV1, VCAM1, VEGFA, VIM, VRK3, VTRNA2-1, XAF1, YBX1, YES1, YWHAZ, ZEB1
Severe acute respiratory syndrome coronavirus 2 genes: 8, N
Influenza A virus (A/Puerto Rico/8/1934(H1N1)) genes: NS
Human immunodeficiency virus type 1 (NEW YORK-5 ISOLATE) genes: gag
Human respiratory syncytial virus A2 genes: N
HIV-1 M:B_HXB2R genes: tat
Human herpesvirus 5 strain Merlin genes: TRS1
Human immunodeficiency virus type 1 (ZAIRE 6 ISOLATE) genes: tat
Human respiratory syncytial virus A genes: KT992094
Human rotavirus strain P genes: VP3